Ouabain
Rattus norvegicus, Comparative Toxicogenomics Database, MeSH D010042

Ouabain results in increased expression of protein:
- Slc8a1, Trpc1, Trpc6 (PMID 19897708)
- Agt, Atp1a1 (PMID 11768735)
- Atp1a2 (PMID 16716361)
- Ccl2 (PMID 11340305)
- Ednra (PMID 16982439)
- Grin2d (PMID 19322657)
- Nos1 (PMID 15097235)
- Nos3 (PMID 15477225)
- Ptgs2 (PMID 18976649)
- S100b (PMID 15581912)

Ouabain affects the expression of protein:
- Ace, Agt (PMID 16565308)
- Atp1a1, Atp1a2 (PMID 11834625)
- Nos1, Nos3 (PMID 12384489)
- Atp1a3 (PMID 15276875)
- Grin1 (PMID 19322657)

Ouabain results in increased expression of mRNA:
- Edn1, Ednra (PMID 15477225)
- Nppa, Slc9a1 (PMID 19687166)
- Atp1b1 (PMID 11204457)
- Ccl2 (PMID 11340305)
- Col1a1 (PMID 26702050)
- Kcnd2 (PMID 16412265)

Ouabain results in decreased expression of protein:
- Grin2a, Grin2b, Grin2c (PMID 19322657)
- Agtr1a (PMID 16565308)
- Bdnf (PMID 19954800)
- Calb1 (PMID 20105455)

Ouabain affects the expression of mRNA:
- Ace, Agtr1a (PMID 16565308)
- Rps6kb1 (PMID 28099878)

Ouabain results in decreased expression of mRNA:
- Atp1a2 (PMID 19687166)
- Atp1a3 (PMID 11204457)
- Mir29b1 (PMID 26702050)

Ouabain results in decreased activity of protein:
- Cat (PMID 20627318)
- Ckb (PMID 19911114)
- Cs (PMID 20372980)

Ouabain results in increased phosphorylation of protein:
- Mapk1, Mapk3 (PMID 19687166)

Ouabain results in increased activity of protein:
- Casp3 (PMID 20435043)

Interactions in context:
- Ouabain results in decreased activity of [ATP12A protein binds to ATP1B1 protein] (PMID 16046397)
- N-(2-methyl-4,5-bis(methylsulfonyl)benzoyl)guanidine inhibits the reaction [Ouabain results in decreased expression of ATP1A2 mRNA] (PMID 19687166)
- N-(2-methyl-4,5-bis(methylsulfonyl)benzoyl)guanidine inhibits the reaction [Ouabain results in decreased expression of ATP1A3 mRNA] (PMID 19687166)
- 1-(5-Isoquinolinesulfonyl)-2-Methylpiperazine inhibits the reaction [Ouabain results in increased expression of ATP1B1 mRNA] (PMID 11204457)
- Calcium affects the reaction [Ouabain results in increased expression of ATP1B1 mRNA] (PMID 11204457)
- W 7 inhibits the reaction [Ouabain results in increased expression of ATP1B1 mRNA] (PMID 11204457)
- Lithium inhibits the reaction [Ouabain results in decreased expression of BDNF protein] (PMID 19954800)
- Lithium inhibits the reaction [Ouabain results in decreased activity of CAT protein] (PMID 20627318)
- Valproic Acid inhibits the reaction [Ouabain results in decreased activity of CAT protein] (PMID 20627318)
- 1,2-bis(2-aminophenoxy)ethane N,N,N',N'-tetraacetic acid acetoxymethyl ester inhibits the reaction [Ouabain results in increased expression of CCL2 mRNA] (PMID 11340305)
- Amiloride inhibits the reaction [Ouabain results in increased expression of CCL2 protein] (PMID 11340305)
- Sodium deficiency inhibits the reaction [Ouabain results in increased expression of CCL2 mRNA] (PMID 11340305)
- Sodium deficiency inhibits the reaction [Ouabain results in increased expression of CCL2 protein] (PMID 11340305)
- MIR29B1 mRNA inhibits the reaction [Ouabain results in increased expression of COL1A1 mRNA] (PMID 26702050)
- Ouabain results in increased phosphorylation of and results in decreased expression of DRD1 protein (PMID 19626329)
- Ouabain inhibits the reaction [HGF protein results in increased uptake of estradiol-17 beta-glucuronide] (PMID 18031729)
- N-(2-methyl-4,5-bis(methylsulfonyl)benzoyl)guanidine inhibits the reaction [Ouabain results in increased phosphorylation of MAPK1 protein] (PMID 19687166)
- N-(2-methyl-4,5-bis(methylsulfonyl)benzoyl)guanidine inhibits the reaction [Ouabain results in increased phosphorylation of MAPK3 protein] (PMID 19687166)
- 5-(dimethylamino)-N-(3,4-dimethyl-5-isoxazolyl)-1-naphthalenesulfonamide inhibits the reaction [Ouabain results in increased expression of NOS3 protein] (PMID 15477225)
- N-(2-methyl-4,5-bis(methylsulfonyl)benzoyl)guanidine inhibits the reaction [Ouabain results in increased expression of NPPA mRNA] (PMID 19687166)
- Ouabain promotes the reaction [Phenylephrine results in increased expression of NPPA mRNA] (PMID 17266992)
- [Ouabain results in increased expression of PTGS2 protein] which results in increased chemical synthesis of Nitric Oxide (PMID 18976649)
- SLC8A1 mRNA mutant form inhibits the reaction [Ouabain results in increased expression of SLC8A1 protein] (PMID 19897708, 19897708)
- SLC8A1 mRNA mutant form inhibits the reaction [Ouabain results in increased expression of TRPC6 protein] (PMID 19897708)
- TRPC6 mRNA mutant form inhibits the reaction [Ouabain results in increased expression of SLC8A1 protein] (PMID 19897708)
- N-(2-methyl-4,5-bis(methylsulfonyl)benzoyl)guanidine inhibits the reaction [Ouabain results in increased expression of SLC9A1 mRNA] (PMID 19687166)
- TRPC6 mRNA mutant form inhibits the reaction [Ouabain results in increased expression of TRPC6 protein] (PMID 19897708, 19897708)

Effects on cell and tissue processes:
- Ouabain inhibits the reaction [Indican results in increased aerobic respiration], in Kidney Tubules, Proximal, Cells, Cultured (PMID 20519374)
- 2-(2-(4-(4-nitrobenzyloxy)phenyl)ethyl)isothiourea methanesulfonate inhibits the reaction [Ouabain results in increased apoptotic process], in Myocytes, Cardiac, Cells, Cultured (PMID 20435043)
- KN 93 inhibits the reaction [Ouabain results in increased apoptotic process], in Myocytes, Cardiac, Cells, Cultured (PMID 20435043)
- Ouabain inhibits the reaction [Thymidine results in increased apoptotic process], in Muscle, Smooth, Vascular, Cells (PMID 12766480)
- Ouabain results in increased apoptotic process, in Myocytes, Cardiac, Cells, Cultured (PMID 20435043)
- Wortmannin promotes the reaction [Ouabain results in increased apoptotic process], in Myocytes, Cardiac, Cells, Cultured (PMID 20435043)
- bisindolylmaleimide I promotes the reaction [Ouabain results in increased calcium-mediated signaling], in Mast Cells, Cells, Cultured (PMID 11516627)
- Colforsin promotes the reaction [Ouabain results in increased calcium-mediated signaling], in Mast Cells, Cells, Cultured (PMID 11516627)
- Okadaic Acid inhibits the reaction [Ouabain results in increased calcium-mediated signaling], in Mast Cells, Cells, Cultured (PMID 11516627)
- Ouabain inhibits the reaction [Acetylcholine results in increased calcium-mediated signaling], in Kidney Medulla, Blood Vessels, Endothelial Cells (PMID 18945826)
- Ouabain results in increased calcium-mediated signaling, in Mast Cells, Cells, Cultured (PMID 11516627)
- Ouabain results in increased calcium-mediated signaling, in Kidney Medulla, Blood Vessels, Endothelial Cells (PMID 18945826)
- Tetradecanoylphorbol Acetate promotes the reaction [Ouabain results in increased calcium-mediated signaling], in Mast Cells, Cells, Cultured (PMID 11516627)
- Ouabain promotes the reaction [palytoxin results in increased cell death], in Aorta, Myocytes, Smooth Muscle, Cell Line (PMID 16092085)
- Ouabain results in increased cell death, in Retina, Interneurons (PMID 20105455)
- Ouabain results in increased cell death, in Myocytes, Cardiac, Cells, Cultured (PMID 28099878)
- Ouabain results in decreased cell population proliferation, in Muscle, Smooth, Vascular, Cells, Cultured (PMID 12763871)
- Ouabain results in increased cell population proliferation, in Muscle, Smooth, Vascular, Cells, Cultured (PMID 12763871)
- Ouabain affects the reaction [Gramicidin affects cellular respiration], in Hepatocytes (PMID 2477065)
- MIR29B1 protein inhibits the reaction [Ouabain results in increased collagen biosynthetic process], in Heart, Fibroblasts, Cells, Cultured (PMID 26702050)
- Ouabain results in increased collagen biosynthetic process, in Heart, Fibroblasts, Cells, Cultured (PMID 26702050)
- Ouabain affects heart contraction, in Myocytes, Cardiac, Cells, Cultured (PMID 28099878)
- bisindolylmaleimide I inhibits the reaction [Ouabain results in increased histamine secretion mediated by immunoglobulin], in Mast Cells, Cells, Cultured (PMID 11516627)
- Colforsin inhibits the reaction [Ouabain results in increased histamine secretion mediated by immunoglobulin], in Mast Cells, Cells, Cultured (PMID 11516627)
- Egtazic Acid inhibits the reaction [[Ouabain co-treated with Calcium deficiency] promotes the reaction [p-Methoxy-N-methylphenethylamine results in increased histamine secretion mediated by immunoglobulin]], in Peritoneum, Mast Cells, Cells, Cultured (PMID 6203594)
- Lanthanum inhibits the reaction [[Ouabain co-treated with Calcium deficiency] promotes the reaction [p-Methoxy-N-methylphenethylamine results in increased histamine secretion mediated by immunoglobulin]], in Peritoneum, Mast Cells, Cells, Cultured (PMID 6203594)
- Lanthanum inhibits the reaction [Ouabain promotes the reaction [p-Methoxy-N-methylphenethylamine results in increased histamine secretion mediated by immunoglobulin]], in Peritoneum, Mast Cells, Cells, Cultured (PMID 7682972)
- Lithium inhibits the reaction [Ouabain promotes the reaction [p-Methoxy-N-methylphenethylamine results in increased histamine secretion mediated by immunoglobulin]], in Peritoneum, Mast Cells, Cells, Cultured (PMID 7682972)
- Okadaic Acid promotes the reaction [Ouabain results in increased histamine secretion mediated by immunoglobulin], in Mast Cells, Cells, Cultured (PMID 11516627)
- [Ouabain co-treated with Calcium deficiency] promotes the reaction [p-Methoxy-N-methylphenethylamine results in increased histamine secretion mediated by immunoglobulin], in Peritoneum, Mast Cells, Cells, Cultured (PMID 6203594)
- Ouabain promotes the reaction [p-Methoxy-N-methylphenethylamine results in increased histamine secretion mediated by immunoglobulin], in Peritoneum, Mast Cells, Cells, Cultured (PMID 7682972)
- Ouabain results in increased histamine secretion mediated by immunoglobulin, in Mast Cells, Cells, Cultured (PMID 11516627)
- Tetradecanoylphorbol Acetate promotes the reaction [Ouabain results in increased histamine secretion mediated by immunoglobulin], in Mast Cells, Cells, Cultured (PMID 11516627)
- Ouabain results in increased locomotory behavior, in Brain (PMID 20372980)
- Ouabain results in decreased membrane organization, in Myocytes, Cardiac, Cells, Cultured (PMID 28099878)
- Ouabain affects negative regulation of ATP-dependent activity, in Liver, Cell Membrane (PMID 9243794)
- Ouabain promotes the reaction [bisphenol A results in increased positive regulation of calcium ion import across plasma membrane], in Testis (PMID 29476780)
- Ouabain results in increased positive regulation of calcium ion import across plasma membrane, in Testis (PMID 29476780)
- Ouabain results in increased positive regulation of urine volume, in Kidney (PMID 1311656)
- 5-(dimethylamino)-N-(3,4-dimethyl-5-isoxazolyl)-1-naphthalenesulfonamide inhibits the reaction [Ouabain results in increased regulation of blood pressure], in Cardiovascular System (PMID 15477225)
- Hexamethonium inhibits the reaction [Ouabain results in increased regulation of blood pressure], in Cardiovascular System (PMID 7911450)
- Losartan inhibits the reaction [Ouabain results in increased regulation of blood pressure], in Cardiovascular System (PMID 15477225)
- Ouabain promotes the reaction [Phenylephrine results in increased regulation of blood pressure], in Cardiovascular System (PMID 11471047)
- Ouabain results in increased regulation of blood pressure, in Cardiovascular System (PMID 11471047, 11834625, 15302685)
- Ouabain results in increased regulation of cell size, in Aorta, Muscle, Smooth, Vascular, Cells, Cultured (PMID 21584679)
- Ouabain results in increased regulation of cell size, in Cardiovascular System, Cells, Cultured (PMID 7378406)
- Hexamethonium inhibits the reaction [Ouabain results in increased regulation of heart rate], in Cardiovascular System (PMID 7911450)
- Ouabain results in increased regulation of heart rate, in Cardiovascular System (PMID 18976649, 7911450)
- Ouabain affects regulation of membrane potential, in Submandibular Gland, Cells, Cultured (PMID 3224376)
- Ouabain affects regulation of membrane potential, in Aorta, Endothelial Cells (PMID 17001300)
- Ouabain inhibits the reaction [Acetylcholine affects regulation of membrane potential], in Aorta, Endothelial Cells (PMID 17001300)
- Ouabain results in increased renal sodium excretion, in Kidney (PMID 1311656)
- Ouabain results in increased response to oxidative stress, in Hippocampus (PMID 20153819)
- Ouabain results in increased response to oxidative stress, in Prefrontal Cortex (PMID 20153819)
- 5-(dimethylamino)-N-(3,4-dimethyl-5-isoxazolyl)-1-naphthalenesulfonamide inhibits the reaction [Ouabain inhibits the reaction [Phenylephrine results in increased vasoconstriction]], in Aorta (PMID 15477225)
- Ouabain inhibits the reaction [Phenylephrine results in increased vasoconstriction], in Aorta (PMID 11834625, 15477225)
- Ouabain inhibits the reaction [Phenylephrine results in increased vasoconstriction], in Mesenteric Arteries (PMID 11834625, 15302685)
- Ouabain results in increased vasoconstriction, in Liver (PMID 6278135)
- Ouabain results in increased vasoconstriction, in Kidney Medulla, Blood Vessels (PMID 18945826)
- Phenoxybenzamine inhibits the reaction [Ouabain results in increased vasoconstriction], in Liver (PMID 6278135)
- Verapamil inhibits the reaction [Ouabain results in increased vasoconstriction], in Liver (PMID 6278135)
- Ouabain inhibits the reaction [Epoprostenol results in increased vasodilation], in Lung, Blood Vessels (PMID 6387720)
- Ouabain inhibits the reaction [Potassium Chloride results in increased vasodilation], in Aorta (PMID 11834625)
- Ouabain inhibits the reaction [Potassium Chloride results in increased vasodilation], in Mesenteric Arteries (PMID 11834625)
- Ouabain inhibits the reaction [Potassium Chloride results in increased vasodilation], in Tail, Arteries (PMID 11834625)
